SMAD3-SMAD4-FOXO3 complex
Homo sapiens, CORUM

Endogenous FoxO1, FoxO3, and FoxO4 bind to endogenous Smad2/3 and Smad4. Formation of these complexes was absolutely dependent on TGF-beta stimulation, as was the formation of a Smad2/3-Smad4 complex.

Functions: DNA binding; nucleus; regulation of DNA-templated transcription; transforming growth factor beta receptor signaling pathway; regulation of RNA biosynthetic process
Cell line: epithelium
Purification: anti tag coimmunoprecipitation
Reference: PMID 15084259

Subunits (3):
- FOXO3 (forkhead box O3): Forkhead box protein O3
- SMAD3 (SMAD family member 3): Mothers against decapentaplegic homolog 3
- SMAD4 (SMAD family member 4): Mothers against decapentaplegic homolog 4
